Causal activity model. Organism: Saccharomyces cerevisiae S288C.

Other statements:
- SNC2 (located in plasma membrane) [direct assay: PMID 36125415]

Gene products: SNC2

Model: enabled by SNC2 Scer